MNXR193904: reaction in the MetaNetX namespace

Reaction: UDP-N-acetyl-alpha-D-quinovosamine + di-trans,octa-cis-undecaprenyl phosphate = UMP + N-acetyl-alpha-D-quinovosaminyl-diphospho-ditrans,octacis-undecaprenol
Mass and charge balanced.
Compounds:
- UDP-N-acetyl-alpha-D-quinovosamine (MNXM1100502; chebi:176522), C17H25N3O16P2, charge -2, SMILES CC(=O)N[C@H]1[C@@H](OP(=O)([O-])OP(=O)([O-])OC[C@H]2O[C@@H](N3C=CC(=O)NC3=O)[C@H](O)[C@@H]2O)O[C@H](C)[C@@H](O)[C@@H]1O
- di-trans,octa-cis-undecaprenyl phosphate (MNXM1372532; chebi:60392), C55H89O4P, charge -2, SMILES CC(C)=CCC/C(C)=C/CC/C(C)=C/CC/C(C)=C\CC/C(C)=C\CC/C(C)=C\CC/C(C)=C\CC/C(C)=C\CC/C(C)=C\CC/C(C)=C\CC/C(C)=C\COP(=O)([O-])[O-]
- UMP (MNXM1104823; chebi:57865), C9H11N2O9P, charge -2, SMILES O=C1C=CN([C@@H]2O[C@H](COP(=O)([O-])[O-])[C@@H](O)[C@H]2O)C(=O)N1
- N-acetyl-alpha-D-quinovosaminyl-diphospho-ditrans,octacis-undecaprenol (MNXM1132915; metacycM:CPD-24438), C63H103NO11P2, charge -2, SMILES CC(=O)N[C@H]1[C@@H](OP(=O)([O-])OP(=O)([O-])OC/C=C(/C)CC/C=C(/C)CC/C=C(/C)CC/C=C(/C)CC/C=C(/C)CC/C=C(/C)CC/C=C(/C)CC/C=C(/C)CC/C=C(\C)CC/C=C(\C)CCC=C(C)C)O[C@H](C)[C@@H](O)[C@@H]1O
EC numbers: 2.7.8.M8

The same reaction in each source database:
- MetaCyc RXN-22423: UDP-N-acetyl-alpha-D-quinovosamine + di-trans,octa-cis-undecaprenyl phosphate => N-acetyl-alpha-D-quinovosaminyl-diphospho-ditrans,octacis-undecaprenol + UMP
